Reaction: NAD+ + H2O + L-Glutamate 5-semialdehyde <-> NADH + H+ + L-Glutamate (SABIO-RK)

Rattus norvegicus: L-glutamate gamma-semialdehyde dehydrogenase (EC 1.2.1.88), Aldh4a1 (P0C2X9). Source: Pyrroline 5-carboxylate dehydrogenase of the mitochondrial matrix of rat liver. Purification, physical and kinetic characteristics (PMID 2211729).
  H2O + L-Glutamate 5-semialdehyde + NAD+ => L-Glutamate + H+ + NADH; tissue liver; pH 8.5; specific enz. activity 0.0004517 katal g^-1, Vmax/Km(L-Glutamate 5-semialdehyde) 0.00053 s^-1 g^-1, Vmax 1.483e-08 M s^-1 g^-1, concentration(NAD+) 0.0005 M, Km(L-Glutamate 5-semialdehyde) 2.8e-05 M